Organism: Mus musculus
Source: miRTarBase
Content: experimentally tested microRNA to target interactions; genes are those of the organism named

Repressed targets with strong evidence (1):
- Tceal1 (transcription elongation factor A (SII)-like 1): Flow, Luciferase reporter assay, qRT-PCR, Western blot; PMID 22925886

Weak evidence from HITS-CLIP, PMID 21258322 (10):
Dhh, Dusp2, Ebna1bp2, Mtus1, Nipal3, Nkain3, Otol1, Sh2d4a, Ston1, Wdr25

Weak evidence from HITS-CLIP, PMID 23597149 (1):
C2cd4c

microRNA: mmu-miR-702-3p
